Equation: nicotinate + NADP(+) + H2O = 6-hydroxynicotinate + NADPH + H(+)
Left side:
- nicotinate: CHEBI:32544; formula C6H4NO2, charge -1; SMILES O=C([O-])c1cccnc1
- NADP(+) [NADP(3−)]: CHEBI:58349; formula C21H25N7O17P3, charge -3; SMILES NC(=O)c1ccc[n+]([C@@H]2O[C@H](COP(=O)([O-])OP(=O)([O-])OC[C@H]3O[C@@H](n4cnc5c(N)ncnc54)[C@H](OP(=O)([O-])[O-])[C@@H]3O)[C@@H](O)[C@H]2O)c1
- H2O [water]: CHEBI:15377; formula H2O, charge 0; SMILES O
Right side:
- 6-hydroxynicotinate [6-hydroxynicotinate(1−)]: CHEBI:57664; formula C6H4NO3, charge -1; SMILES O=C([O-])c1ccc(O)nc1
- NADPH [NADPH(4−)]: CHEBI:57783; formula C21H26N7O17P3, charge -4; SMILES NC(=O)C1=CN([C@@H]2O[C@H](COP(=O)([O-])OP(=O)([O-])OC[C@H]3O[C@@H](n4cnc5c(N)ncnc54)[C@H](OP(=O)([O-])[O-])[C@@H]3O)[C@@H](O)[C@H]2O)C=CC1
- H(+) [hydron]: CHEBI:15378; formula H, charge 1; SMILES [H+]
Reaction SMILES (left to right): O=C([O-])C1=CC=CN=C1.NC(=O)C1=CC=C[N+]([C@@H]2O[C@H](COP(=O)([O-])OP(=O)([O-])OC[C@H]3O[C@@H](N4C=NC5=C4N=CN=C5N)[C@H](OP(=O)([O-])[O-])[C@@H]3O)[C@@H](O)[C@H]2O)=C1.[H]O[H]>>O=C([O-])C1=CC=C(O)N=C1.NC(=O)C1=CN([C@@H]2O[C@H](COP(=O)([O-])OP(=O)([O-])OC[C@H]3O[C@@H](N4C=NC5=C4N=CN=C5N)[C@H](OP(=O)([O-])[O-])[C@@H]3O)[C@@H](O)[C@H]2O)C=CC1.[H+]
Status: approved, chemically balanced.

Enzymes curated in Swiss-Prot (4 proteins, 1 organisms):
- Eubacterium barkeri (Clostridium barkeri): ndhM (Q0QLF1; experimental; PMID:8555176); ndhL (Q0QLF2; experimental; PMID:8555176); ndhS (Q0QLF3; experimental; PMID:8555176); ndhF (Q0QLF4; experimental; PMID:8555176)

Literature: PMID:8278371, PMID:8555176

Enzyme classification: EC 1.17.1.5, nicotinate dehydrogenase
Gene Ontology function: GO:0050138 nicotinate dehydrogenase activity
Cross-references: MetaCyc RXN-7637; KEGG R01720
Rhea entry RHEA:12236.
